Organism: Homo sapiens
Source: DGIdb, category

Members (4410):
1. 2, A1BG, A2M, A2ML1, AADACL2, AADAT, AAK1, AATK, ABAT, ABCA1, ABCA12, ABCA13, ABCA2, ABCA3, ABCA4, ABCA7, ABCB1, ABCB11, ABCB4, ABCB5, ABCB6, ABCB7, ABCB8, ABCC1, ABCC10, ABCC11, ABCC12, ABCC2, ABCC3, ABCC4, ABCC5, ABCC6, ABCC8, ABCC9, ABCG1, ABCG2, ABHD12, ABHD16A, ABI3BP, ABL1, ABL2, ACACA, ACACB, ACAN, ACE, ACE2, ACHE, ACKR1, ACKR2, ACKR3
2. ACKR4, ACLY, ACP1, ACP2, ACP3, ACP5, ACP6, ACR, ACRBP, ACTN1, ACTN2, ACTN4, ACVR1, ACVR1B, ACVR1C, ACVR2A, ACVR2B, ACVRL1, ADA, ADA2, ADAM10, ADAM12, ADAM17, ADAM23, ADAM28, ADAM32, ADAM33, ADAM8, ADAM9, ADAMDEC1, ADAMTS1, ADAMTS10, ADAMTS12, ADAMTS13, ADAMTS14, ADAMTS15, ADAMTS16, ADAMTS17, ADAMTS18, ADAMTS19, ADAMTS2, ADAMTS20, ADAMTS3, ADAMTS4, ADAMTS5, ADAMTS6, ADAMTS7, ADAMTS8, ADAMTS9, ADAMTSL1
3. ADAMTSL3, ADAMTSL4, ADCY1, ADCY5, ADCYAP1, ADCYAP1R1, ADGRE2, ADGRE3, ADGRE5, ADGRG1, ADGRG3, ADGRL1, ADH1A, ADH1B, ADH1C, ADH4, ADH5, ADH6, ADH7, ADHFE1, ADIPOQ, ADK, ADM, ADM2, ADORA1, ADORA2A, ADORA2B, ADORA3, ADRA1A, ADRA1B, ADRA1D, ADRA2A, ADRA2B, ADRA2C, ADRB1, ADRB2, ADRB3, AEBP1, AFM, AFP, AGA, AGER, AGGF1, AGPAT2, AGR2, AGR3, AGRN, AGRP, AGT, AGTR1
4. AGTR2, AHCY, AHR, AHSG, AIMP1, AKR1A1, AKR1B1, AKR1B10, AKR1C1, AKR1C2, AKR1C3, AKT1, AKT1S1, AKT2, AKT3, ALB, ALCAM, ALDH16A1, ALDH1A1, ALDH1A2, ALDH1A3, ALDH1B1, ALDH1L1, ALDH1L2, ALDH2, ALDH3A1, ALDH3A2, ALDH3B1, ALDH3B2, ALDH4A1, ALDH5A1, ALDH6A1, ALDH7A1, ALDH8A1, ALDH9A1, ALDOA, ALK, ALOX12, ALOX12B, ALOX15, ALOX15B, ALOX5, ALOX5AP, ALOXE3, ALPG, ALPI, ALPL, ALPP, AMBN, AMBP
5. AMD1, AMELX, AMELY, AMH, AMHR2, AMOT, AMPD1, AMPD2, AMPD3, AMTN, AMY1A, AMY1B, AMY1C, AMY2A, AMY2B, ANG, ANGPT1, ANGPT2, ANGPT4, ANGPTL1, ANGPTL2, ANGPTL3, ANGPTL4, ANGPTL6, ANGPTL7, ANKK1, ANOS1, ANPEP, ANTXR2, ANXA1, ANXA2, AOAH, AOC1, AOC2, AOC3, AOX1, APAF1, APCS, APEX1, APH1A, APH1B, APLN, APLNR, APLP1, APOA1, APOA2, APOA4, APOA5, APOB, APOBEC3A
6. APOBEC3G, APOC1, APOC2, APOC3, APOD, APOE, APOF, APOH, APOL1, APOM, APOO, APP, AQP1, AQP4, AR, ARAF, AREG, ARNT, ARSA, ARSG, ARSI, ART1, ART4, ARTN, ASGR1, ASIC1, ASIC2, ASIC3, ASIC5, ASIP, ASPN, ATF1, ATG4B, ATG4C, ATIC, ATM, ATP12A, ATP1A1, ATP1A2, ATP1A3, ATP1A4, ATP1B1, ATP1B2, ATP1B3, ATP2A1, ATP2A2, ATP2A3, ATP2B2, ATP2B3, ATP2B4
7. ATP2C1, ATP2C2, ATP4A, ATP4B, ATP6AP2, ATP6V1B1, ATP7A, ATP7B, ATR, ATRAID, ATRN, AURKA, AURKAIP1, AURKB, AURKC, AVP, AVPR1A, AVPR1B, AVPR2, AXIN2, AXL, AZGP1, AZIN1, AZIN2, AZU1, B2M, B4GALT1, BACE1, BACE2, BAD, BAMBI, BCAM, BCAN, BCAT1, BCHE, BCL2, BCL2A1, BCL2L1, BCL2L10, BCL2L2, BCR, BDKRB1, BDKRB2, BDNF, BGLAP, BGN, BHMT, BHMT2, BICD1, BIRC2
8. BIRC3, BIRC5, BIRC8, BLK, BLM, BMP1, BMP10, BMP15, BMP2, BMP2K, BMP3, BMP4, BMP5, BMP6, BMP7, BMP8A, BMP8B, BMPER, BMPR1A, BMPR1B, BMPR2, BMX, BOC, BOLA1, BOLA3, BPHL, BPI, BPIFA1, BPIFA2, BPIFB1, BPIFB2, BPIFB3, BPIFB4, BPIFB6, BPIFC, BPNT1, BRAF, BRCA1, BRD2, BRD3, BRD4, BRDT, BRPF3, BRS3, BRSK1, BRSK2, BSG, BSPH1, BST1, BST2
9. BTC, BTD, BTK, BTLA, BTN1A1, BTN3A1, BTN3A2, BTN3A3, BTNL8, BUB1, BUB1B, C16orf89, C17orf99, C1QA, C1QB, C1QC, C1QL1, C1QL2, C1QTNF5, C1QTNF6, C1QTNF8, C1QTNF9, C1QTNF9B, C1R, C1RL, C1S, C2, C3, C3AR1, C4A, C4B, C4BPA, C4BPB, C5, C5AR1, C5AR2, C6, C6orf120, C6orf15, C7, C8A, C8B, C8G, C9, CA1, CA10, CA11, CA12, CA13, CA14
10. CA2, CA3, CA4, CA5A, CA5B, CA6, CA7, CA8, CA9, CACNA1A, CACNA1B, CACNA1C, CACNA1D, CACNA1E, CACNA1F, CACNA1G, CACNA1H, CACNA1I, CACNA1S, CACNA2D1, CACNA2D2, CACNA2D3, CACNA2D4, CACNB1, CACNB2, CACNB3, CACNB4, CACNG1, CACNG2, CACNG3, CACNG4, CACNG5, CACNG6, CACNG7, CACNG8, CAD, CADM3, CALCA, CALCB, CALCR, CALCRL, CALM1, CALM2, CALM3, CALR, CALU, CAMK1, CAMK1D, CAMK1G, CAMK2A
11. CAMK2B, CAMK2D, CAMK2G, CAMK4, CAMKK1, CAMKK2, CAMKV, CAMP, CAPN1, CAPN2, CAPNS1, CAPZA1, CAPZA2, CARM1, CARTPT, CASK, CASP1, CASP2, CASP3, CASP6, CASP7, CASP8, CASP9, CASQ2, CASR, CAT, CATSPER1, CATSPER2, CATSPER3, CATSPER4, CBLIF, CBLN1, CBLN3, CBLN4, CBR1, CBR3, CCDC3, CCDC80, CCK, CCKAR, CCKBR, CCL1, CCL11, CCL13, CCL14, CCL16, CCL17, CCL18, CCL19, CCL2
12. CCL20, CCL21, CCL22, CCL23, CCL24, CCL25, CCL26, CCL27, CCL28, CCL3, CCL3L1, CCL4, CCL4L1, CCL5, CCL7, CCL8, CCN1, CCN2, CCN3, CCN4, CCN5, CCN6, CCNA1, CCNA2, CCNB1, CCNB2, CCNB3, CCND1, CCND2, CCND3, CCNE1, CCNE2, CCNH, CCNT1, CCR1, CCR10, CCR2, CCR3, CCR4, CCR5, CCR6, CCR7, CCR8, CCR9, CCRL2, CD101, CD109, CD14, CD151, CD160
13. CD163, CD163L1, CD164, CD164L2, CD177, CD180, CD19, CD1A, CD1B, CD1C, CD1D, CD1E, CD2, CD200, CD200R1, CD207, CD209, CD22, CD226, CD244, CD247, CD248, CD27, CD274, CD276, CD28, CD300A, CD300C, CD300E, CD300LB, CD300LD, CD300LF, CD300LG, CD302, CD320, CD33, CD34, CD36, CD37, CD38, CD3D, CD3E, CD3G, CD4, CD40, CD40LG, CD44, CD46, CD47, CD48
14. CD5, CD52, CD53, CD55, CD58, CD59, CD5L, CD6, CD63, CD68, CD69, CD7, CD70, CD72, CD74, CD79A, CD79B, CD80, CD81, CD82, CD83, CD84, CD86, CD8A, CD8B, CD9, CD93, CD96, CD99, CDA, CDC25A, CDC25B, CDC25C, CDC42, CDC42BPA, CDC42BPB, CDC42BPG, CDC7, CDCP1, CDH1, CDH13, CDH2, CDH3, CDH5, CDK1, CDK10, CDK11A, CDK11B, CDK12, CDK13
15. CDK14, CDK15, CDK16, CDK17, CDK18, CDK19, CDK2, CDK20, CDK3, CDK4, CDK5, CDK5R1, CDK6, CDK7, CDK8, CDK9, CDKL1, CDKL2, CDKL3, CDKL4, CDKL5, CDKN1A, CDNF, CEACAM1, CEACAM16, CEACAM3, CEACAM5, CEACAM6, CEACAM7, CEACAM8, CEL, CELA1, CELA2A, CELA2B, CELSR1, CELSR2, CELSR3, CER1, CES1, CES2, CES3, CES4A, CES5A, CETP, CFB, CFC1, CFD, CFH, CFHR1, CFHR2
16. CFHR3, CFHR4, CFHR5, CFI, CFP, CFTR, CGA, CGB2, CGB7, CGB8, CGREF1, CHAD, CHADL, CHAT, CHEK1, CHEK2, CHGA, CHGB, CHI3L1, CHI3L2, CHIA, CHID1, CHIT1, CHL1, CHRD, CHRDL1, CHRDL2, CHRFAM7A, CHRM1, CHRM2, CHRM3, CHRM4, CHRM5, CHRNA1, CHRNA10, CHRNA2, CHRNA3, CHRNA4, CHRNA5, CHRNA6, CHRNA7, CHRNA9, CHRNB1, CHRNB2, CHRNB3, CHRNB4, CHRND, CHRNE, CHRNG, CHST1
17. CHST10, CHST11, CHST12, CHST13, CHST2, CHST3, CHST4, CHST5, CHST6, CHST7, CHST8, CHST9, CHSY1, CHUK, CILK1, CILP, CILP2, CISD1, CIT, CKLF, CLCA1, CLCA2, CLCA4, CLCF1, CLCN1, CLCN2, CLCN3, CLCN4, CLCN5, CLCNKA, CLCNKB, CLDN18, CLEC10A, CLEC11A, CLEC14A, CLEC3A, CLEC3B, CLEC4C, CLEC4M, CLK1, CLK2, CLK3, CLK4, CLPS, CLPSL2, CLSTN1, CLU, CLUL1, CMA1, CMKLR1
18. CMKLR2, CNDP1, CNGA1, CNGA2, CNGA3, CNGA4, CNGB1, CNGB3, CNMD, CNP, CNR1, CNR2, CNTF, CNTFR, CNTN1, CNTN2, CNTN4, CNTNAP3, COCH, COL10A1, COL11A1, COL11A2, COL12A1, COL13A1, COL14A1, COL15A1, COL16A1, COL17A1, COL18A1, COL19A1, COL1A1, COL1A2, COL20A1, COL21A1, COL22A1, COL23A1, COL24A1, COL25A1, COL26A1, COL27A1, COL28A1, COL2A1, COL3A1, COL4A1, COL4A2, COL4A3, COL4A4, COL4A5, COL4A6, COL5A1
19. COL5A2, COL5A3, COL6A1, COL6A2, COL6A3, COL6A5, COL6A6, COL7A1, COL8A1, COL8A2, COL9A1, COL9A2, COL9A3, COLEC10, COLQ, COMP, COMT, COPA, COQ8A, COQ8B, CORIN, CORT, CP, CPA1, CPA2, CPA3, CPA4, CPA5, CPA6, CPAMD8, CPB1, CPB2, CPE, CPM, CPN1, CPN2, CPQ, CPS1, CPT1A, CPT1B, CPT2, CPXM1, CPXM2, CPZ, CR1, CR1L, CR2, CRB1, CRB2, CREBBP
20. CREG1, CREG2, CRELD2, CRH, CRHBP, CRHR1, CRHR2, CRIM1, CRIPTO, CRISP1, CRISP2, CRISP3, CRISPLD2, CRLF1, CRLF2, CRP, CRTAC1, CRTAM, CRTAP, CRY2, CSF1, CSF1R, CSF2, CSF2RA, CSF2RB, CSF3, CSF3R, CSH1, CSH2, CSHL1, CSK, CSN1S1, CSN2, CSN3, CSNK1A1, CSNK1A1L, CSNK1D, CSNK1E, CSNK1G1, CSNK1G2, CSNK1G3, CSNK2A1, CSNK2A2, CSPG4, CSPG5, CST1, CST2, CST3, CST4, CST5
21. CST6, CST7, CST8, CST9, CST9L, CTBS, CTDSP1, CTF1, CTHRC1, CTLA4, CTNNB1, CTRB1, CTRB2, CTRC, CTRL, CTSA, CTSB, CTSC, CTSD, CTSE, CTSF, CTSG, CTSH, CTSK, CTSL, CTSS, CTSV, CTSW, CTSZ, CX3CL1, CX3CR1, CXADR, CXCL1, CXCL10, CXCL11, CXCL12, CXCL13, CXCL14, CXCL16, CXCL17, CXCL2, CXCL3, CXCL5, CXCL6, CXCL8, CXCL9, CXCR1, CXCR2, CXCR3, CXCR4
22. CXCR5, CXCR6, CYB5D2, CYB5R3, CYBB, CYP11A1, CYP11B1, CYP11B2, CYP17A1, CYP19A1, CYP1A1, CYP1A2, CYP1B1, CYP20A1, CYP21A2, CYP24A1, CYP26A1, CYP26B1, CYP26C1, CYP27A1, CYP27B1, CYP2A13, CYP2A6, CYP2A7, CYP2B6, CYP2C18, CYP2C19, CYP2C8, CYP2C9, CYP2D6, CYP2E1, CYP2F1, CYP2J2, CYP2R1, CYP2S1, CYP2U1, CYP2W1, CYP39A1, CYP3A4, CYP3A43, CYP3A5, CYP3A7, CYP46A1, CYP4A11, CYP4A22, CYP4B1, CYP4F11, CYP4F12, CYP4F2, CYP4F22
23. CYP4F3, CYP4F8, CYP4V2, CYP4X1, CYP4Z1, CYP51A1, CYP7A1, CYP7B1, CYP8B1, CYSLTR1, CYSLTR2, CYTL1, DAG1, DAGLA, DAGLB, DAND5, DAO, DAPK1, DAPK2, DAPK3, DBF4, DBH, DCD, DCK, DCLK1, DCLK2, DCLK3, DCN, DCPS, DCT, DDC, DDO, DDOST, DDR1, DDR2, DDX3X, DEAF1, DEFA1B, DEFA3, DEFA4, DEFA5, DEFA6, DEFB1, DEFB103B, DEFB104A, DEFB105A, DEFB106B, DEFB107B, DEFB108B, DEFB110
24. DEFB112, DEFB113, DEFB114, DEFB115, DEFB116, DEFB118, DEFB126, DEFB127, DEFB4A, DERL1, DGAT1, DGCR6, DHCR7, DHFR, DHFR2, DHH, DHODH, DHRS1, DHRS12, DHRS13, DHRS2, DHRS3, DHRS4, DHRS4L2, DHRS7, DHRS7B, DHRS7C, DHRS9, DHRSX, DIO1, DIO3, DKK1, DKK2, DKK3, DKK4, DKKL1, DLD, DLK1, DLL4, DMBT1, DMD, DMKN, DMP1, DMPK, DNAJA1, DNAJB11, DNASE1, DNASE1L3, DNMT1, DNMT3A
25. DNMT3B, DNPEP, DOT1L, DPEP1, DPEP2, DPEP3, DPP10, DPP4, DPP6, DPP7, DPP8, DPP9, DPT, DPYD, DRAXIN, DRD1, DRD2, DRD3, DRD4, DRD5, DSCAM, DSPP, DST, DSTYK, DUSP3, DUT, DYRK1A, DYRK1B, DYRK2, DYRK3, DYRK4, EBI3, EBP, EBPL, ECE1, ECM1, ECM2, EDA, EDAR, EDDM3A, EDEM2, EDIL3, EDN1, EDN2, EDN3, EDNRA, EDNRB, EEF2, EEF2K, EFEMP1
26. EFEMP2, EFL1, EFNA1, EFNA4, EFNA5, EFNB1, EFNB3, EFTUD2, EGF, EGFL6, EGFL7, EGFL8, EGFLAM, EGFR, EGLN1, EGLN2, EGLN3, EHMT1, EHMT2, EIF2AK1, EIF2AK2, EIF2AK3, EIF2AK4, EIF4A1, EIF4E, EIF4H, ELANE, ELAVL1, ELN, ELOVL3, ELOVL6, ELSPBP1, EMC10, EMID1, EMILIN1, EMILIN2, EMILIN3, ENAM, ENC1, ENDOU, ENG, ENGASE, ENHO, ENOX1, ENOX2, ENPEP, ENPP1, ENPP2, ENPP3, ENPP5
27. ENPP6, ENPP7, ENTPD1, ENTPD6, EP300, EPAS1, EPCAM, EPDR1, EPGN, EPHA1, EPHA10, EPHA2, EPHA3, EPHA4, EPHA5, EPHA6, EPHA7, EPHA8, EPHB1, EPHB2, EPHB3, EPHB4, EPHB6, EPHX1, EPHX2, EPO, EPOR, EPX, EPYC, ERAP1, ERBB2, ERBB3, ERBB4, ERBIN, ERCC5, EREG, ERG, ERN1, ERN2, ERO1A, ERP29, ERP44, ESAM, ESM1, ESR1, ESR2, ESRRA, ESRRB, ESRRG, ETNPPL
28. EVI2B, EXTL2, EYS, F10, F11, F11R, F12, F13A1, F13B, F2, F2R, F2RL1, F2RL2, F2RL3, F3, F5, F7, F8, F9, FAAH, FAAH2, FABP1, FABP2, FABP4, FAM20A, FAM20C, FAM3B, FAM3C, FAP, FARS2, FAS, FASLG, FASN, FAT1, FAT3, FAT4, FBLN1, FBLN2, FBLN5, FBLN7, FBN1, FBN2, FBN3, FBP1, FCAMR, FCAR, FCER1A, FCER2, FCGBP, FCGR1A
29. FCGR2A, FCGR2B, FCGR2C, FCGR3A, FCGR3B, FCGRT, FCN1, FCN2, FCN3, FCRL1, FCRL2, FCRL3, FCRL4, FCRL5, FCRL6, FCRLA, FDCSP, FDFT1, FDPS, FEN1, FER, FES, FFAR1, FFAR2, FFAR3, FFAR4, FGA, FGB, FGF1, FGF10, FGF12, FGF16, FGF17, FGF18, FGF19, FGF2, FGF20, FGF21, FGF22, FGF23, FGF3, FGF4, FGF5, FGF6, FGF7, FGF8, FGF9, FGFBP1, FGFBP2, FGFBP3
30. FGFR1, FGFR2, FGFR3, FGFR4, FGFRL1, FGG, FGL1, FGL2, FGR, FIBIN, FJX1, FKBP10, FKBP11, FKBP14, FKBP15, FKBP1A, FKBP1B, FKBP1C, FKBP2, FKBP3, FKBP4, FKBP5, FKBP6, FKBP7, FKBP8, FKBP9, FKRP, FKTN, FLNA, FLRT1, FLRT2, FLT1, FLT3, FLT3LG, FLT4, FMO1, FMO2, FMO3, FMO4, FMO5, FMO6P, FMOD, FN1, FNDC5, FNTA, FNTB, FOLH1, FOLR1, FOLR2, FOLR3
31. FOS, FPGS, FPR1, FPR2, FPR3, FREM1, FREM3, FRK, FRZB, FSHB, FSHR, FST, FSTL1, FSTL3, FSTL4, FSTL5, FUCA1, FUCA2, FURIN, FXYD2, FYN, FZD10, FZD3, FZD4, FZD9, G6PC1, G6PD, GAA, GABBR1, GABBR2, GABRA1, GABRA2, GABRA3, GABRA4, GABRA5, GABRA6, GABRB1, GABRB2, GABRB3, GABRD, GABRE, GABRG1, GABRG2, GABRG3, GABRP, GABRQ, GABRR1, GABRR2, GABRR3, GAK
32. GAL, GALC, GALE, GALK1, GALNS, GALNT1, GALNT2, GALP, GALR1, GALR2, GALR3, GAN, GANAB, GANC, GAPDH, GART, GAS6, GAST, GBA1, GBA2, GC, GCG, GCGR, GCK, GCLC, GDF1, GDF10, GDF11, GDF15, GDF2, GDF3, GDF5, GDF6, GDF7, GDF9, GDNF, GFER, GFM1, GFM2, GFOD2, GFPT1, GFRA3, GFRA4, GGCX, GGH, GGPS1, GGT1, GGT2P, GGT5, GGT6
33. GGT7, GGTLC1, GGTLC2, GGTLC3, GH1, GH2, GHR, GHRH, GHRHR, GHRL, GHSR, GIP, GIPR, GJB1, GKN1, GKN2, GLA, GLB1, GLI2, GLIPR1L1, GLO1, GLP1R, GLP2R, GLRA1, GLRA2, GLRA3, GLRB, GLUL, GMNN, GNAS, GNLY, GNPTG, GNRH1, GNRH2, GNRHR, GNS, GP1BA, GP1BB, GP2, GP5, GP9, GPA33, GPBAR1, GPC1, GPC2, GPC3, GPC4, GPC5, GPC6, GPD2
34. GPER1, GPHA2, GPI, GPIHBP1, GPLD1, GPM6A, GPNMB, GPR101, GPR119, GPR12, GPR132, GPR135, GPR139, GPR141, GPR142, GPR146, GPR148, GPR149, GPR15, GPR150, GPR151, GPR152, GPR153, GPR160, GPR161, GPR162, GPR17, GPR171, GPR173, GPR174, GPR176, GPR18, GPR182, GPR183, GPR19, GPR20, GPR21, GPR22, GPR25, GPR26, GPR27, GPR3, GPR31, GPR32, GPR33, GPR34, GPR35, GPR37, GPR37L1, GPR39
35. GPR4, GPR42, GPR45, GPR50, GPR52, GPR55, GPR6, GPR61, GPR62, GPR63, GPR65, GPR68, GPR75, GPR78, GPR82, GPR83, GPR84, GPR85, GPR87, GPR88, GPRC6A, GPX1, GPX2, GPX3, GPX4, GPX5, GPX6, GPX7, GREM1, GREM2, GRIA1, GRIA2, GRIA3, GRIA4, GRID1, GRID2, GRIK1, GRIK2, GRIK3, GRIK4, GRIK5, GRIN1, GRIN2A, GRIN2B, GRIN2C, GRIN2D, GRIN3A, GRIN3B, GRK1, GRK2
36. GRK3, GRK4, GRK5, GRK6, GRK7, GRM1, GRM2, GRM3, GRM4, GRM5, GRM6, GRM7, GRM8, GRN, GRP, GRPR, GSK3A, GSK3B, GSN, GSR, GSS, GSTA1, GSTA2, GSTA3, GSTA4, GSTA5, GSTCD, GSTK1, GSTM1, GSTM2, GSTM3, GSTM4, GSTM5, GSTO1, GSTO2, GSTP1, GSTT1, GSTT2B, GSTZ1, GUCA2A, GUCA2B, GUCY1A1, GUCY1A2, GUCY1B1, GUCY1B2, GUCY2C, GUCY2D, GUCY2F, GUSB, GYPA
37. GYPB, GYPC, GYPE, GZMA, GZMB, GZMH, GZMK, GZMM, H1-0, H1-1, H1-2, H1-4, H1-5, H3-3A, H3C11, H3C15, H4C4, H6PD, HABP2, HABP4, HAGH, HAMP, HAO1, HAO2, HAPLN1, HAPLN2, HAPLN3, HAPLN4, HAS3, HASPIN, HBB, HBEGF, HCAR1, HCAR2, HCAR3, HCK, HCN1, HCN2, HCN3, HCN4, HCRT, HCRTR1, HCRTR2, HDAC1, HDAC10, HDAC11, HDAC2, HDAC3, HDAC4, HDAC5
38. HDAC6, HDAC7, HDAC8, HDAC9, HDC, HDGF, HEBP1, HEPH, HEPHL1, HEXA, HFE, HGF, HGFAC, HHIP, HIF1A, HILPDA, HIPK1, HIPK2, HIPK3, HIPK4, HKDC1, HLA-A, HLA-B, HLA-C, HLA-DOB, HLA-DPA1, HLA-DPB1, HLA-DQA2, HLA-DRA, HLA-DRB1, HLA-DRB5, HLA-G, HLCS, HMCN1, HMGB1, HMGB2, HMGCR, HMMR, HMOX1, HNF4A, HNF4G, HNMT, HNRNPA1, HP, HPD, HPGD, HPGDS, HPRT1, HPSE, HPSE2
39. HPX, HRAS, HRC, HRG, HRH1, HRH2, HRH3, HRH4, HS3ST1, HSD11B1, HSD11B2, HSD17B1, HSD17B10, HSD17B11, HSD17B14, HSD17B2, HSD17B3, HSD17B7, HSD3B1, HSD3B2, HSD3B7, HSP90AA1, HSP90AB1, HSP90B1, HSPA1A, HSPA1B, HSPA5, HSPB1, HSPD1, HSPG2, HSPH1, HTN1, HTN3, HTR1A, HTR1B, HTR1D, HTR1E, HTR1F, HTR2A, HTR2B, HTR2C, HTR3A, HTR3B, HTR3C, HTR3D, HTR3E, HTR4, HTR5A, HTR6, HTR7
40. HTRA1, HTRA3, HTRA4, HTT, HUNK, HYAL1, HYAL2, HYAL3, HYOU1, IAPP, IARS1, IBSP, ICAM1, ICAM2, ICAM3, ICAM4, ICMT, ICOS, ICOSLG, IDE, IDO1, IFI30, IFIT1, IFITM1, IFNA10, IFNA13, IFNA14, IFNA16, IFNA17, IFNA2, IFNA21, IFNA4, IFNA5, IFNA6, IFNA7, IFNA8, IFNAR1, IFNAR2, IFNB1, IFNG, IFNGR1, IFNGR2, IFNK, IFNL1, IFNL2, IFNL3, IFNW1, IGF1, IGF1R, IGF2
41. IGF2R, IGFALS, IGFBP1, IGFBP2, IGFBP3, IGFBP4, IGFBP5, IGFBP6, IGFBP7, IGFBPL1, IGFL1, IGFL3, IGHA2, IGHD, IGHE, IGHG1, IGHG2, IGHG3, IGHG4, IGHM, IGHV1-2, IGHV1-46, IGHV3-23, IGHV7-81, IGIP, IGKC, IGKV1-39, IGKV1-5, IGKV1D-16, IGKV1D-39, IGKV1D-42, IGKV2-30, IGKV2-40, IGKV2D-29, IGKV2D-40, IGKV3-11, IGKV3-15, IGKV3-20, IGKV3-7, IGKV3D-15, IGKV4-1, IGKV5-2, IGLC2, IGLC3, IGLC7, IGLL1, IGLL5, IGLV1-36, IGLV1-40, IGLV1-44
42. IGLV1-51, IGLV10-54, IGLV11-55, IGLV2-11, IGLV2-18, IGLV2-23, IGLV3-12, IGLV3-16, IGLV3-22, IGLV3-25, IGLV3-27, IGLV4-3, IGLV4-60, IGLV4-69, IGLV5-37, IGLV5-45, IGLV7-43, IGLV7-46, IGLV8-61, IGSF11, IGSF8, IHH, IK, IKBKB, IKBKE, IKBKG, IL10, IL10RA, IL10RB, IL11, IL11RA, IL12A, IL12B, IL12RB1, IL12RB2, IL13, IL13RA1, IL13RA2, IL15, IL15RA, IL16, IL17A, IL17B, IL17C, IL17D, IL17F, IL17RA, IL17RB, IL17RC, IL17RE
43. IL18, IL18BP, IL18R1, IL18RAP, IL19, IL1A, IL1B, IL1F10, IL1R1, IL1R2, IL1RAP, IL1RAPL1, IL1RAPL2, IL1RL1, IL1RL2, IL1RN, IL2, IL20, IL20RA, IL20RB, IL21, IL21R, IL22, IL22RA2, IL23A, IL24, IL25, IL26, IL27, IL2RA, IL2RB, IL2RG, IL3, IL31, IL31RA, IL32, IL33, IL34, IL36B, IL36G, IL36RN, IL37, IL3RA, IL4, IL4I1, IL4R, IL5, IL5RA, IL6, IL6R
44. IL6ST, IL7, IL7R, IL9, IL9R, ILK, IMPA1, IMPA2, IMPDH1, IMPDH2, IMPG1, IMPG2, INHA, INHBA, INHBB, INHBC, INHBE, INS, INS-IGF2, INSL3, INSL4, INSL5, INSL6, INSR, INSRR, IPP, IRAK1, IRAK2, IRAK3, IRAK4, ISG15, ISLR2, ITGA1, ITGA10, ITGA11, ITGA2, ITGA2B, ITGA3, ITGA4, ITGA5, ITGA6, ITGA7, ITGA8, ITGA9, ITGAD, ITGAE, ITGAL, ITGAM, ITGAV, ITGAX
45. ITGB1, ITGB2, ITGB3, ITGB4, ITGB5, ITGB6, ITGB7, ITGB8, ITIH1, ITIH2, ITIH3, ITIH4, ITIH5, ITIH6, ITK, ITLN1, ITM2B, ITPR1, ITPR2, ITPR3, IVNS1ABP, JAG1, JAK1, JAK2, JAK3, JAM2, JAM3, JAML, JCHAIN, JUN, KALRN, KARS1, KAT2B, KAZALD1, KBTBD11, KBTBD12, KBTBD2, KBTBD6, KBTBD7, KBTBD8, KCNA1, KCNA10, KCNA2, KCNA3, KCNA4, KCNA5, KCNA6, KCNA7, KCNB1, KCNB2

Category: DRUGGABLE GENOME (part 1 of 2)